Pathway figure: Thyroid Carcinoma: Molecular Pathways and Therapeutic Targets.
Paper: Thyroid Carcinoma: Molecular Pathways and Therapeutic Targets. Yuri E. Nikiforov. Mod Pathol. ;21(Suppl 2):S37-S43. PMC2673022, Fig. 1

Caption: The mitogen-activated protein kinase (MAPK) signaling pathway is physiologically activated by binding of growth factors to receptor tyrosine kinases (RTKs), such RET and NTRK, resulting in receptor dimerization and activation via autophosphorylation of tyrosine residues in the intracellular domain. The activated receptor, through a series of adaptor proteins, leads to activation of RAS located at the inner face of the plasma membrane. The activated RAS binds to and recruits RAF proteins (mainly BRAF in thyroid follicular cells) to the plasma membrane. Activated BRAF phosphorylates and activate the mitogen-activated protein kinase/ERK kinase (MEK), which in turn phosphorylates and activates the extracellular-signal-regulated kinase (ERK). Activated ERK translocates into the nucleus, where it regulates transcription of the genes involved in cell differentiation, proliferation and survival. Alterations of this pathway in thyroid cancer can occur at different levels as a result of point mutation or rearrangement involving the RET, RAS, and BRAF genes.
